EC 1.1.1.408: 4-phospho-D-threonate 3-dehydrogenase (BRENDA)
Reaction: 3-dehydro-4-phospho-D-erythronate = glycerone phosphate + CO2
Class: Oxidoreductases > Acting on the CH-OH group of donors > With NAD+ or NADP+ as acceptor
Synonyms: D-threonate 4-phosphate dehydrogenase, DUF1537, pdxA2
MetaCyc pathways: D-erythronate degradation I; D-erythronate degradation II; D-threonate degradation; L-threonate degradation; pyridoxal 5'-phosphate biosynthesis I

Protein in Cupriavidus necator: pdxA2 (Q0K4F5) [Zhang 2016]
Substrates and products in Cupriavidus necator: 3-dehydro-4-phospho-D-erythronate -> glycerone phosphate + CO2 (product: spontaneous reaction) [Zhang 2016]; 4-hydroxy-L-threonine 4-phosphate + NAD+ -> 3-amino-2-oxopropyl phosphate + CO2 + NADH + H+ (product: overall reaction) [Zhang 2016]; 4-phospho-D-erythronate + NAD+ -> glycerone phosphate + CO2 + NADH + H+ (product: overall reaction) [Zhang 2016]; 4-phospho-D-threonate + NAD+ -> 3-dehydro-4-phospho-D-erythronate + NADH + H+ [Zhang 2016]; 4-phospho-D-threonate + NAD+ -> glycerone phosphate + CO2 + NADH + H+ (product: overall reaction) [Zhang 2016]
KM in Cupriavidus necator: 0.12 mM for 4-phospho-D-threonate (pH 8.0, 25°C) [Zhang 2016]; 0.2 mM for 4-hydroxy-L-threonine 4-phosphate (pH 8.0, 25°C) [Zhang 2016]
kcat in Cupriavidus necator: 0.35 s-1 for 4-hydroxy-L-threonine 4-phosphate (pH 8.0, 25°C) [Zhang 2016]; 3.4 s-1 for 4-phospho-D-threonate (pH 8.0, 25°C) [Zhang 2016]
kcat/KM in Cupriavidus necator: 1.8 mM-1 s-1 for 4-hydroxy-L-threonine 4-phosphate (pH 8.0, 25°C) [Zhang 2016]; 29 mM-1 s-1 for 4-phospho-D-threonate (pH 8.0, 25°C) [Zhang 2016]
Function in Cupriavidus necator: physiological function (members of the DUF1537 family are ATP-dependent kinases that participate in catabolic pathways for four-carbon acid sugars. PdxA2 participates in a pathway for the conversion of D-threonate to dihydroxyacetone phosphate and CO2. A strain lacking PdxA2 activity is unable to use D-threonate as a carbon source) [Zhang 2016]
Names used in Cupriavidus necator: D-threonate 4-phosphate dehydrogenase [Zhang 2016]; DUF1537 [Zhang 2016]; pdxA2 [Zhang 2016]

Protein in Salmonella enterica subsp. enterica serovar Typhimurium: pdxA2 (P58718) [Zhang 2016]
Substrates and products in Salmonella enterica subsp. enterica serovar Typhimurium: 3-dehydro-4-phospho-D-erythronate -> glycerone phosphate + CO2 (product: spontaneous reaction) [Zhang 2016]; 4-hydroxy-L-threonine 4-phosphate + NAD+ -> 3-amino-2-oxopropyl phosphate + CO2 + NADH + H+ (product: overall reaction) [Zhang 2016]; 4-phospho-D-erythronate + NAD+ -> glycerone phosphate + CO2 + NADH + H+ (product: overall reaction) [Zhang 2016]; 4-phospho-D-threonate + NAD+ -> 3-dehydro-4-phospho-D-erythronate + NADH + H+ [Zhang 2016]; 4-phospho-D-threonate + NAD+ -> glycerone phosphate + CO2 + NADH + H+ (product: overall reaction) [Zhang 2016]
KM in Salmonella enterica subsp. enterica serovar Typhimurium: 0.054 mM for 4-phospho-D-threonate (pH 8.0, 25°C) [Zhang 2016]; 0.19 mM for 4-hydroxy-L-threonine 4-phosphate (pH 8.0, 25°C) [Zhang 2016]
kcat in Salmonella enterica subsp. enterica serovar Typhimurium: 0.37 s-1 for 4-hydroxy-L-threonine 4-phosphate (pH 8.0, 25°C) [Zhang 2016]; 8.9 s-1 for 4-phospho-D-threonate (pH 8.0, 25°C) [Zhang 2016]
kcat/KM in Salmonella enterica subsp. enterica serovar Typhimurium: 1.9 mM-1 s-1 for 4-hydroxy-L-threonine 4-phosphate (pH 8.0, 25°C) [Zhang 2016]; 160 mM-1 s-1 for 4-phospho-D-threonate (pH 8.0, 25°C) [Zhang 2016]
Names used in Salmonella enterica subsp. enterica serovar Typhimurium: D-threonate 4-phosphate dehydrogenase [Zhang 2016]; DUF1537 [Zhang 2016]; pdxA2 [Zhang 2016]

Protein in Cupriavidus necator DSM 428: pdxA2 (Q0K4F5) [Zhang 2016]
Substrates and products in Cupriavidus necator DSM 428: 3-dehydro-4-phospho-D-erythronate -> glycerone phosphate + CO2 (product: spontaneous reaction) [Zhang 2016]; 4-hydroxy-L-threonine 4-phosphate + NAD+ -> 3-amino-2-oxopropyl phosphate + CO2 + NADH + H+ (product: overall reaction) [Zhang 2016]; 4-phospho-D-erythronate + NAD+ -> glycerone phosphate + CO2 + NADH + H+ (product: overall reaction) [Zhang 2016]; 4-phospho-D-threonate + NAD+ -> 3-dehydro-4-phospho-D-erythronate + NADH + H+ [Zhang 2016]; 4-phospho-D-threonate + NAD+ -> glycerone phosphate + CO2 + NADH + H+ (product: overall reaction) [Zhang 2016]

Protein in Salmonella enterica subsp. enterica serovar Typhimurium ATCC 700720: pdxA2 (P58718) [Zhang 2016]
Substrates and products in Salmonella enterica subsp. enterica serovar Typhimurium ATCC 700720: 3-dehydro-4-phospho-D-erythronate -> glycerone phosphate + CO2 (product: spontaneous reaction) [Zhang 2016]; 4-hydroxy-L-threonine 4-phosphate + NAD+ -> 3-amino-2-oxopropyl phosphate + CO2 + NADH + H+ (product: overall reaction) [Zhang 2016]; 4-phospho-D-erythronate + NAD+ -> glycerone phosphate + CO2 + NADH + H+ (product: overall reaction) [Zhang 2016]; 4-phospho-D-threonate + NAD+ -> 3-dehydro-4-phospho-D-erythronate + NADH + H+ [Zhang 2016]; 4-phospho-D-threonate + NAD+ -> glycerone phosphate + CO2 + NADH + H+ (product: overall reaction) [Zhang 2016]

References:
[Zhang 2016] Zhang, X.; Carter, M.; Vetting, M.; Francisco, B.; Zhao, S.; Al-Obaidi, N.; Solbiati, J.; Thiaville, J.; Crecy-Lagard, V.; Jacobson, M.; Almo, S.; Gerlt, J. Assignment of function to a domain of unknown function: DUF1537 is a new kinase family in catabolic pathways for acid sugars (2016), Proc. Natl. Acad. Sci. USA, 113, E4161-E4169.